Nicotinate-nucleotide pyrophosphorylase [carboxylating] (gene QPRT, UniProt Q15274, HMDBP00337, locus 16p11.2); also called QAPRTase, QPRTase, Quinolinate phosphoribosyltransferase [decarboxylating]

Organism: Homo sapiens
EC: 2.4.2.19
General function: Involved in catalytic activity
Specific function: Involved in the catabolism of quinolinic acid (QA).
Domains: QRPTase_C (PF01729), QRPTase_N (PF02749)

Reactions
Nicotinic acid mononucleotide + Pyrophosphate + Carbon dioxide = Quinolinic acid + Phosphoribosyl pyrophosphate (experimental data; R03348)

Pathways
NAD(+) biosynthesis; Nicotinate and nicotinamide metabolism (map00760); Nicotinate and nicotinamide metabolism (map00760)

Associated metabolites
Nicotinic acid mononucleotide; Quinolinic acid; NAD; Pyrophosphate; Phosphoribosyl pyrophosphate; Carbon dioxide; Phosphate; Pyridine; Nicotinic acid (PMID 11758903, 15753098, 15837705)

Gene Ontology
Biological process: NAD biosynthetic process; protein oligomerization; water-soluble vitamin metabolic process; NAD metabolic process; quinolinate catabolic process
Cellular component: cytosol
Function: nicotinate-nucleotide diphosphorylase (carboxylating) activity; catalytic activity; transferase activity, transferring pentosyl groups; transferase activity; transferase activity, transferring glycosyl groups
Molecular function: nicotinate-nucleotide diphosphorylase (carboxylating) activity; protein homodimerization activity
Process: metabolic process; cellular metabolic process; cofactor metabolic process; coenzyme metabolic process; coenzyme biosynthetic process; pyridine nucleotide biosynthetic process; nicotinamide nucleotide biosynthetic process; nad biosynthetic process

References
PMID 15489334, PMID 9473669, PMID 17868694